Uncinatone
KEGG compound C09976

Properties
Formula: C20H22O4
Exact mass: 326.1518
Mol weight: 326.39

Cross-references
CAS: 99624-92-7
PubChem: 12162
ChEBI: 9861
KNApSAcK: C00003021
J-GLOBAL: J585.806B
